Usp47 (MGI:MGI:1922246)
GO-CAM causal activity model. Organism: Mus musculus.

Annotated activities:
- Usp47 acts causally upstream of or within negative regulation of intrinsic apoptotic signaling pathway in response to DNA damage [mutant phenotype: PMID 19966869]